WRN mutation
KEGG variant 7486v1, Homo sapiens
Type: Loss of function
Gene: WRN  bifunctional 3'-5' exonuclease/ATP-dependent helicase WRN

[Variations]
mutations; OmimVar: 604611

[Networks]
Double-strand break repair (nt06506)

[Diseases]
Defects in RecQ helicases (H00296)
Werner syndrome (H01733)

[References]
Yu CE et al. Mutations in the consensus helicase domains of the Werner syndrome gene. Werner's Syndrome Collaborative Group. Am J Hum Genet 60:330-41 (1997) PMID:9012406
